Organism: Salinispora tropica (strain ATCC BAA-916 / DSM 44818 / JCM 13857 / NBRC 105044 / CNB-440)

Sub-pathway: succinate from succinyl-CoA (ligase route)
Step 1 of 1: Succinate--CoA ligase [ADP-forming] subunit beta, gene sucC (Strop_3813), UniProt A4XBE5, EC 6.2.1.5
  succinyl-CoA + ADP + phosphate => succinate + ATP + CoA [RHEA:17661]
  succinyl-CoA + GDP + phosphate => GTP + succinate + CoA [RHEA:22120]
  Cofactors: Mg(2+)
  Function: Succinyl-CoA synthetase functions in the citric acid cycle (TCA), coupling the hydrolysis of succinyl-CoA to the synthesis of either ATP or GTP and thus represents the only step of substrate-level phosphorylation in the TCA. The beta subunit provides nucleotide specificity of the enzyme and binds the substrate succinate, while the binding sites for coenzyme A and phosphate are found in the alpha subunit.
  Evidence for the pathway: by sequence model

Pathway: tricarboxylic acid cycle (carbohydrate metabolism) in Salinispora tropica (strain ATCC BAA-916 / DSM 44818 / JCM 13857 / NBRC 105044 / CNB-440).
